Neuronal nicotinic acetylcholine receptor complex, alpha3-alpha6-beta4
Organism: Mus musculus
Complex Portal accession: CPX-212
Also called: neuronal nicotinic acetylcholine-gated receptor-channel complex; neuronal nicotinic cholinergic receptor complex; neuronal acetylcholine receptor; alpha3-alpha6-beta4; neuronal nicotinic acetylcholine-gated ion channel complex; neuronal nicotinic acetylcholine-gated cation channel complex; neuronal nicotinic acetylcholine-gated receptor complex; ionotropic acetylcholine receptor complex
Assembly: Heteropentamer

A ligand-gated ion channel receptor complex that is sensitive to endogenous achetylcholine and exogenous nicotinic agents. Ligand binding causes a conformational change of the receptor resulting in the formation of a pore that is permeable to Na+ and/or Ca2+ (inward) and K+ (outward) thereby depolarising the neuron. Mediates fast, short-lived synaptic transmission of neurotransmitters. (Mainly found in chick retina). Upregulated by pro-inflammatory cytokines, like TNF-alpha.

Properties: Pentamer with uncertain stoichiometry. The alpha subunit always supplies the ‘plus’-side of the ligand binding interface and determines ligand affinity whilst any subunit can supply the ‘minus’-binding side which determines ligand selectivity. At least two ligand binding sides are present. Each subunit has four transmembrane domains and the transmembrane domains 2 line the channel influencing channel conductance and ion selectivity. Signal sequences guide cotranslational assembly in the ER membrane. Palmitoylation of cysteine residues during assembly influence cell-specific expression on the plasma membrane. N-linked, NH2-terminal glycosylation is required for insertion into the plasma membrane. Phosphorylation of the cytoplasmic loop regulates assembly, expression and function. MW ~290 kD for pentamer.

Gene Ontology: acetylcholine-gated cation channel activity (GO:0022848); membrane depolarization (GO:0051899); nicotinic acetylcholine-gated receptor-channel complex (GO:0005892); acetylcholine binding (GO:0042166)

Components:
Chrnb4 processed chain (Neuronal acetylcholine receptor subunit beta-4, UniProt Q8R493-PRO_0000000390)
Chrna3 processed chain (Neuronal acetylcholine receptor subunit alpha-3, UniProt Q8R4G9-PRO_0000000347)
Chrna6 processed chain (Neuronal acetylcholine receptor subunit alpha-6, UniProt Q9R0W9-PRO_0000000361)

Ligands: acetylcholine (CHEBI:15355); nicotine (CHEBI:18723)
Evidence: biological system reconstruction evidence based on homology evidence used in manual assertion (ECO:0005610)
References: PMID 10353988, PMID 25460185, PMID 10385679, PMID 19481063, PMID 19126755